Alkbh1 (MGI:MGI:2384034)
GO-CAM causal activity model. Organism: Mus musculus.

Annotated activities:
- Alkbh1 has chemoattractant activity [direct assay: PMID 16860792]
- Alkbh1 acts causally upstream of or within neuron projection development [direct assay: PMID 16860792]
- Alkbh1 acts causally upstream of or within neuron migration [direct assay: PMID 16860792]
- Alkbh1 acts causally upstream of or within placenta development (results in development of placenta) [mutant phenotype: PMID 18163532]
- Alkbh1 acts causally upstream of or within regulation of gene expression (occurs in placenta) [mutant phenotype: PMID 18163532]
- Alkbh1 acts causally upstream of or within cell differentiation [mutant phenotype: PMID 18163532]
- Alkbh1 acts causally upstream of or within negative regulation of neuron apoptotic process [direct assay: PMID 16860792]
- Alkbh1 acts causally upstream of or within in utero embryonic development [mutant phenotype: PMID 18163532]
- Alkbh1 acts causally upstream of or within developmental growth [mutant phenotype: PMID 18163532]
- Alkbh1 has protein binding; input Dnajb6 [physical interaction: PMID 18163532]
Other statements:
- Alkbh1 (located in euchromatin) [direct assay: PMID 18163532]